conserved hypothetical protein (PA5567); also called thdF

Organism: Pseudomonas aeruginosa PAO1
Location: Cytoplasmic
General function: tRNA modification, obsolete GTP catabolic process
Specific function: GTP binding, GTPase activity, protein binding